PHLDA3 (Homo sapiens): relations recorded in Comparative Toxicogenomics Database
Gene-to-gene relations here were derived automatically, often by joining two papers through a shared chemical. They need not mean that one gene acts on the other.

PHLDA3 has its expression controlled by NOG [PMID 27188386]; PPARA [PMID 19710929].
PHLDA3 is affected by (-)-demecolcine [PMID 23649840]; (S)-colchicine [PMID 24211769]; 5-fluorouracil [PMID 16557594]; Delta(9)-tetrahydrocannabinol [PMID 29691375]; Lactic Acid [PMID 30851411]; N(alpha)-methyl-L-tryptophan [PMID 31054353]; N-Nitrosopyrrolidine [PMID 32234424]; N-methyl-4-phenylpyridinium [PMID 24810058, 28801915]; Resveratrol [PMID 23557933]; S-(1,2-dichlorovinyl)-L-cysteine [PMID 35811015]; Tungsten carbide [PMID 23052192]; adefovir pivoxil [PMID 25596134]; adenine [PMID 24211769]; aflatoxin B1 [PMID 19770486, 20106945, 21632981, 22100608, 22484513, 23052194 and 5 more]; aristolochic acid A [PMID 33212167]; benzo[a]pyrene [PMID 19770486, 20106945, 21569818, 21632981, 21715664, 21964900 and 6 more]; bis(2-chloroethyl) sulfide [PMID 25102026]; butan-1-ol [PMID 29432896]; cadmium dichloride [PMID 25596134]; caffeine [PMID 35688186]; carbamazepine [PMID 25979313]; chloroacetaldehyde [PMID 25596134]; cidofovir anhydrous [PMID 25596134]; cisplatin [PMID 24280081, 25270620, 25596134, 33545341]; cobalt atom [PMID 23052192].
PHLDA3 is affected by cobalt dichloride [PMID 19376846, 24612858]; copper(II) sulfate [PMID 19549813]; cyclosporin A [PMID 20106945, 22147139, 25596134]; deoxynivalenol [PMID 31863870]; dioxygen [PMID 25596134]; dorsomorphin [PMID 27188386]; doxorubicin [PMID 29803840, 36227756]; ethyl methanesulfonate [PMID 23649840]; formaldehyde [PMID 23649840]; hydroxyurea [PMID 24211769]; ifosfamide [PMID 25596134]; iron dichloride [PMID 35984750]; lead(0) [PMID 28903495]; leflunomide [PMID 24136188, 28988120]; lipopolysaccharide [PMID 35811015]; methyl methanesulfonate [PMID 23649840]; paracetamol [PMID 29067470, 33387578]; phenylmercury acetate [PMID 26272509, 27188386]; pinostrobin [PMID 37777166]; pirinixic acid [PMID 19710929]; propanal [PMID 26079696]; quercetin [PMID 21632981]; temozolomide [PMID 31758290]; tunicamycin [PMID 22378314]; urethane [PMID 28818685].
PHLDA3 is affected by valproic acid [PMID 19136453, 29154799]; zoledronic acid [PMID 25596134].